MtbC-Proteins (cpd27536) in ModelSEED biochemistry

formula C54H80R2CoN14O9-, charge -1; SMILES *[NH2+][C@@H](Cc1c[nH]c[n+]1[Co-4]123<-[N]4=C5C(C)=C6[N]1[C@H]([C@H](CC(N)=O)[C@@]6(C)CCC(=O)NC[C@@H](C)O)[C@]1(C)[N+]2=C(C(C)=C2[N]->3=C(C=C4C(C)(C)[C@@H]5CCC(N)=O)[C@@H](CCC(N)=O)[C@]2(C)CC(N)=O)[C@@H](CCC(N)=O)[C@]1(C)CC(N)=O)C(*)=O

Synonyms: a [Co(I) dimethylamine-specific corrinoid protein]; a [dimethylamine-specific corrinoid protein]; an MtbC protein

MetaCyc MtbC-Proteins

Formed in:
- ATP + Co2-MtbC-Proteins + Donor-H2 <=> ADP + Phosphate + Acceptor + MtbC-Proteins (rxn23246)
- CoM + Methylated-MtbC-Proteins <=> H+ + Methyl CoM + MtbC-Proteins (rxn24611, EC 2.1.1.247)
- CoM + Methylated-MtbC-Proteins <=> H+ + MtbC-Proteins (rxn43895, EC 2.1.1.247)
- H2O + ATP + Co2-MtbC-Proteins + Reduced-ferredoxins <=> ADP + Phosphate + H+ + MtbC-Proteins + Oxidized-ferredoxins (rxn47371)
- H2O + ATP + RH + Co2-MtbC-Proteins <=> ADP + Phosphate + 2 H+ + Acceptor + MtbC-Proteins (rxn57201)
Consumed in:
- H+ + (CH3)2NH + MtbC-Proteins <=> Methanamine + Methylated-MtbC-Proteins (rxn24610, EC 2.1.1.249)
- H+ + (CH3)2NH + MtbC-Proteins <=> Methanamine (rxn43513, EC 2.1.1.249)